PTGFR
Organism: Homo sapiens
Identifier: P43088
Protein name: Prostaglandin F2-alpha receptor

Regulation collected from pathway and interaction resources:
1. AKR1C3 complex acts on PTGFR [CellChatDB, CellPhoneDB; PMID 21508345, 34949672]
2. CBR1 complex acts on PTGFR [CellChatDB, CellPhoneDB; PMID 21508345, 34949672]
3. PRXL2B complex acts on PTGFR [CellChatDB, CellPhoneDB; PMID 21508345, 34949672]
4. Signalling regulators without a cited paper, each acts on PTGFR: AKR1B1 [CellPhoneDB]
5. Signalling regulators without a cited paper, each activates PTGFR: PTGS2 [HPMR, Wang]
6. Signalling regulators without a cited paper, each inhibits PTGFR: SCGB1A1 [Wang]
7. AR (Androgen receptor) regulates transcription of PTGFR [HTRIdb; PMID 20610535]
8. GATA1 (Erythroid transcription factor) represses transcription of PTGFR [TRRUST, DoRothEA confidence D; PMID 14746914]
9. NFKB1 complex induces transcription of PTGFR [ExTRI, TRRUST; PMID 16855208]
10. NFKB1 (Nuclear factor NF-kappa-B p105 subunit) induces transcription of PTGFR [TRRUST, DoRothEA confidence D; PMID 16855208]
11. NFKB1+NFKB2 complex induces transcription of PTGFR [ExTRI, TRRUST; PMID 16855208]
12. NFKB1+REL complex induces transcription of PTGFR [ExTRI, TRRUST; PMID 16855208]
13. NFKB1+RELA complex induces transcription of PTGFR [ExTRI, TRRUST; PMID 16855208]
14. NFKB1+RELB complex induces transcription of PTGFR [ExTRI, TRRUST; PMID 16855208]
15. NFKB2 complex induces transcription of PTGFR [ExTRI, TRRUST; PMID 16855208]
16. NFKB2+REL complex induces transcription of PTGFR [ExTRI, TRRUST; PMID 16855208]
17. NFKB2+RELA complex induces transcription of PTGFR [ExTRI, TRRUST; PMID 16855208]
18. NFKB2+RELB complex induces transcription of PTGFR [ExTRI, TRRUST; PMID 16855208]
19. REL complex induces transcription of PTGFR [ExTRI, TRRUST; PMID 16855208]
20. RELA complex induces transcription of PTGFR [ExTRI, TRRUST; PMID 16855208]
21. RELA (Transcription factor p65) induces transcription of PTGFR [TRRUST, DoRothEA confidence D; PMID 16855208]
22. RELA+RELB complex induces transcription of PTGFR [ExTRI, TRRUST; PMID 16855208]
23. RELB complex induces transcription of PTGFR [ExTRI, TRRUST; PMID 16855208]
24. REL+RELA complex induces transcription of PTGFR [ExTRI, TRRUST; PMID 16855208]
25. REL+RELB complex induces transcription of PTGFR [ExTRI, TRRUST; PMID 16855208]
26. Transcription factors without a cited paper, each regulates transcription of PTGFR: STAT1 [PAZAR, RegNetwork, TRED, DoRothEA confidence A]
27. 5280363 acts on PTGFR [Guide2Pharma; PMID 10634944, 12519077, 16604093]
28. 5280360 acts on PTGFR [Guide2Pharma; PMID 10634944, 12519077]
29. 448457 acts on PTGFR [Guide2Pharma; PMID 12519077]
30. Binding partners, no direction known: PTGDS [HPRD, SPIKE; PMID 8300593, 16713569]

Intercellular roles and location: cell surface, ecm, extracellular, intracellular, plasma membrane, plasma membrane transmembrane, receptor, transmembrane